TRMU (Homo sapiens): relations recorded in Comparative Toxicogenomics Database
Gene-to-gene relations here were derived automatically, often by joining two papers through a shared chemical. They need not mean that one gene acts on the other.

TRMU is affected by CGP 52608 [PMID 28238834]; N(alpha)-methyl-L-tryptophan [PMID 31054353]; T-2 toxin [PMID 34581912]; acrolein [PMID 32699268]; aflatoxin B1 [PMID 30157460]; all-trans-retinoic acid [PMID 23724009, 33167477]; alpha-pinene [PMID 32699268]; atrazine [PMID 22378314]; benzo[a]pyrene [PMID 27901495, 30157460]; doxorubicin [PMID 29803840]; leflunomide [PMID 28988120]; methylparaben [PMID 31745603]; ozone [PMID 32699268]; paracetamol [PMID 25704631]; phenobarbital [PMID 19159669]; quercetin [PMID 21632981]; sodium arsenite [PMID 21457566, 29319823, 29361514]; sunitinib [PMID 31533062]; tunicamycin [PMID 22378314]; valproic acid [PMID 29154799]; volatile organic compound [PMID 32699268].
TRMU is in a complex with RORA.